enviPath rule bt0231-1871.4: 2-Hydroxy-2,4-diene derivative > 2-Oxo-3-ene derivative

[H][#8:1][#6:2]1=[#6:3][#6:4]=[#6:5]-,=[*:6]-,=[*:7]-,=[*:8]-1>>[*:8]1=,-[*:7]=,-[*:6]=,-[#6:5][#6:4]=[#6:3][#6:2]-1=[O:1]
[H][#8:1][#6:2]1=[#6:3][#6:4]=[#6:5]-,=[*:6]-,=[*:7]-,=[*:8]-1
[*:8]1=,-[*:7]=,-[*:6]=,-[#6:5][#6:4]=[#6:3][#6:2]-1=[O:1]